GMP biosynthesis in Clostridium tetani (strain Massachusetts / E88)

Class: Purine metabolism

Sub-pathway: GMP from XMP (L-Gln route)
Step 1 of 1: GMP synthase [glutamine-hydrolyzing], gene guaA (CTC_02409), UniProt Q891G7, EC 6.3.5.2
  XMP + L-glutamine + ATP + H2O = GMP + L-glutamate + AMP + diphosphate + 2 H(+) [RHEA:11680]
  Evidence for the pathway: by sequence model
